Organism: Mus musculus
Source: miRTarBase
Content: experimentally tested microRNA to target interactions; genes are those of the organism named

Repressed targets with strong evidence (1):
- Bdnf (brain derived neurotrophic factor): ELISA, Luciferase reporter assay, Microarray, qRT-PCR; PMID 20921386

Weak evidence from HITS-CLIP, PMID 19536157 (1):
- Pclaf (PCNA clamp associated factor)

Weak evidence from HITS-CLIP, PMID 21258322 (7):
Il5ra, Irak4, Kbtbd2, Tmc7, Tox4, Zfp558, Zfp874b

Weak evidence from HITS-CLIP, PMID 23142080 (3):
Ing3, Scoc, Pik3r1

Weak evidence from HITS-CLIP, PMID 25083871 (31):
2610008E11Rik, Acr, Alg6, B3gnt2, Casp8, Cdk7, Cecr2, Crebrf, F3, Foxq1, Igsf3, Mttp, Myf5, Nectin1, Nedd4l, Npr3, Or52n4, Paxbp1, Pkib, Rab3gap2, Rasa2, Slc35a3, Spry1, Tec, Tfap2b,
Thnsl1, Trak2, Vegfa, Zbtb8b, Zcchc10, Zfp780b

microRNA: mmu-miR-381-3p
